Automatic matches of the figure's words to Homo sapiens gene names (unchecked): CP, AHSG, AMBP, APC, C4B, C4A, CFB, GC, ICAM1, CS, CRP, HP, APCS, HRG

Caption: Renal diseases. (A) Networks display DEGs which is upregulated (red) and downregulated (green) genes involved in damage of kidney in T2DM based on the multiple corrections of the log P value. The deep orange arrow indicates the prediction of an increase of activation, yellow arrow indicates a decreased prediction of activation, and grey arrow could affect. IL6, ICAM1, GC, CFB, C4A/C4B, AGT, and TNF increase the prediction of kidney damage. (C), Causative and (CO), correlation relationships. (B) Network displays the role of acute inflammatory response pathway and cascade involving TNF and IL6 as an upstream regulator which affects the upstream transcription regulators; NFKB and NF-IL6 and kinases such as c-jun, and c-fos, which affects downstream targets related to damage of kidneys such as IL6, ICAM1, GC, CFB, C4A/C4B, AGT, and TNF which increase prediction of kidney damage.
Paper: Integrated Datasets of Proteomic and Metabolomic Biomarkers to Predict Its Impacts on Comorbidities of Type 2 Diabetes Mellitus. Amrita K Cheema, et al. Diabetes Metab Syndr Obes. 2020;13:2409-2431. PMC7354282, F4
Pathway figure: Renal diseases
